EC 3.2.1.52: beta-N-acetylhexosaminidase (BRENDA) (part 5 of 23)
Reaction: hydrolysis of terminal non-reducing N-acetyl-D-hexosamine residues in N-acetyl-beta-D-hexosaminides

Substrates and products (continued):
- 4-nitrophenyl N-acetyl-D-glucosaminide + H2O -> N-acetylglucosamine + 4-nitrophenol; Ostrinia furnacalis, Streptomyces plicatus [Yang 2011]
- 4-nitrophenyl tri-N-acetyl-beta-D-chitotriose + H2O -> 4-nitrophenol + N-acetylglucosamine (NagA initially hydrolyzes 4-nitrophenyl substrates to give GlcNAc); Thermotoga neapolitana, Thermotoga maritima MSB8, Thermotoga neapolitana KCCM 41025 [Choi 2009]
- 4-nitrophenyl-2-(acetamino)-2-deoxy-beta-D-glucopyranoside + H2O -> 4-nitrophenol + N-acetyl-D-glucosamine (preferentially hydrolyzed); Palythoa caribaeorum [Souza 2008]
- 4-nitrophenyl-2-acetamido-2-deoxy-beta-D-glucopyranoside + H2O -> 4-nitrophenol + 2-acetamido-2-deoxy-beta-D-glucopyranose; Arabidopsis thaliana [Strasser 2007]
- 4-nitrophenyl-2-acetamido-2-deoxy-beta-D-glucopyranoside + H2O -> 4-nitrophenol + N-acetyl-D-glucosamine; Homo sapiens, Bacteroides thetaiotaomicron [Scaffidi 2007]
- 4-nitrophenyl-6-O-sulfo-N-acetyl-beta-D-glucosaminide + 4-nitrophenyl 2-(acetylamino)-2-deoxy-beta-D-glucopyranoside -> 4-nitrophenyl-2-(acetylamino)-4-O-[2-(acetylamino)-2-deoxy-6-O-sulfo-beta-D-glucopyranosyl]-2-deoxy-beta-D-glucopyranoside + 4-nitrophenol (the product is formed in a yield of 13% based on the amount of beta-D-GlcNAc-OC6H4NO2-p); Aspergillus oryzae [Zeng 2007]
- 4-nitrophenyl-alpha-D-glucopyranoside + 4-nitrophenyl 6-O-sulfo-N-acetyl-beta-D-glucosaminide -> 4-nitrophenyl-[6-O-sulfo-beta-D-glucopyranosyl]-2-alpha-D-glucopyranoside + 4-nitrophenol; Aspergillus oryzae [Zeng 2007]
- 4-nitrophenyl-diacetylchitobiose + H2O -> 4-nitrophenol + N-acetyl-beta-D-glucosamine; Aeromonas hydrophila, Aeromonas hydrophila SUWA-9 [Lan 2008]
- 4-nitrophenyl-N-acetyl-beta-D-galactosaminide + H2O -> 4-nitrophenol + N-acetyl-beta-galactosamine; Medicago truncatula [Wang 2023]
- 4-nitrophenyl-N-acetyl-beta-D-glucosaminide + H2O -> 4-nitrophenol + N-acetyl-beta-D-glucosamine; Aeromonas hydrophila, Aeromonas hydrophila SUWA-9, Scylla serrata [Lan 2008, Xie 2009a]
- 4-nitrophenyl-N-acetyl-beta-D-glucosaminide + H2O -> 4-nitrophenol + N-acetyl-beta-D-glucosamine (activity measured in whole fly homogenates, substrate concentration of 6 mM in citrate buffer, female oasis flies produce more beta-N-acetylhexosaminidase than any other colony); Phlebotomus papatasi [Jacobson 2007]
- 4-nitrophenyl-N-acetylchitotetraose + H2O -> 4-nitrophenol + N-acetyl-beta-D-glucosamine; Aeromonas hydrophila, Aeromonas hydrophila SUWA-9 [Lan 2008]
- 4-nitrophenyl-N-acetylchitotriose + H2O -> 4-nitrophenol + N-acetyl-beta-D-glucosamine; Aeromonas hydrophila [Lan 2008]
- [GlcNAcbeta(1-2)Manalpha(1-3)]Manbeta(1-4)GlcNAcbeta(1-4)GlcNAc-2-pyridylaminoside + H2O -> Manalpha(1-6)[Manalpha(1-3)]Manbeta(1-4)GlcNAcbeta(1-4)GlcNAc-2-pyridylaminoside + N-acetyl-D-glucosamine; Spodoptera frugiperda [Tomiya 2006]
- alpha1-acid glycoprotein + H2O -> ?; Bos taurus [Khar 1977]
- alpha1-acid glycoprotein + H2O -> ? (sialic acid- and galactose-free, from human and chimpanzee); Canavalia ensiformis [Li 1970]
- aryl-beta-N-acetylgalactosaminide + H2O -> a phenol + beta-N-acetylgalactosamine; Vibrio furnissii [Keyhani 1996]
- aryl-beta-N-acetylglucosaminide + H2O -> ? + beta-N-acetyl-D-glucosamine; Vibrio furnissii [Keyhani 1996]
- asialo GM2 ganglioside + H2O -> lactosylceramide; Halocynthia roretzi [Uda 1983]
- asialo GM2 ganglioside + H2O -> lactosylceramide (neutral N-acetylgalactosaminidase); Rattus norvegicus [Izumi 1983]
- asialo-agalactofetuin + H2O -> ?; Turbatrix aceti [Bedi 1984]
- asialodegalactosyl fetuin glycopeptide + H2O -> N-acetylglucosamine + ?; Styela plicata [Shigeta 1982]
- asialodegalactosyl ovomucoid glycopeptide + H2O -> N-acetylglucosamine + ?; Styela plicata [Shigeta 1982]
- Asn(GlcNAc)2Man + H2O -> ?; Streptomyces sp. [Trimble 1982]
- beta-glucosaminyl-muramyl-peptide + H2O -> N-acetyl-D-glucosamine + muramyl-peptide (isolated from bacterial cell-wall peptidoglycan); Tremella fuciformis [Sone 1978]
- chitin + H2O -> GlcNAc + ? (release of GlcNAc after 24 h); Zea mays [Oikawa 2003]
- chitin + H2O -> N-acetylglucosamine; Helicella ericetorum, Helicella ericetorum Muller, Dictyostelium discoideum, Dictyostelium discoideum A3 [Calvo 1978, Dimond 1974]
- chitin + H2O -> N-acetylglucosamine (after 90 h at 37°C and pH 5.0, poor substrate); Sclerotinia fructigena [Reyes 1973]
- chitin + H2O -> N-acetylglucosamine (colloidal chitin); Bombyx mori [Koga 1986]
- chitin oligosaccharides + H2O -> N-acetyl-D-glucosamine; Turbatrix aceti [Bedi 1984]
- chitin oligosaccharides + H2O -> N-acetyl-D-glucosamine ((N-acetyl-D-glucosamine)2-4); Bos taurus [Khar 1977]
- chitin oligosaccharides + H2O -> N-acetyl-D-glucosamine ((N-acetyl-D-glucosamine)2-6); Triticum aestivum, Vibrio furnissii, Penaeus japonicus, Bombyx mori, Streptomyces sp. [Barber 1989, Keyhani 1996, Koga 1996, Koga 1987, Koga 1986, Trimble 1982]
- chitin oligosaccharides + H2O -> N-acetyl-D-glucosamine (poor substrate); Triticum aestivum [Barber 1989]
- chitobiose + H2O -> 2 D-glucosamine; Rattus norvegicus, Bos taurus, Ostrinia furnacalis, Stackebrandtia nassauensis, Stackebrandtia nassauensis DSM 44728 [Frohwein 1967, Liu 2011, Wang 2019]
- chitobiose + H2O -> ?; Talaromyces flavus, Talaromyces flavus CCF2686 [Kulik 2015]
- chitoheptaose + H2O -> chitohexaose + N-acetyl-beta-glucosamine; Medicago truncatula [Wang 2023]
- chitohexaose + H2O -> chitopentaose + N-acetyl-beta-glucosamine; Medicago truncatula [Wang 2023]
- chitopentaose + H2O -> chitotetraose + N-acetyl-beta-glucosamine; Medicago truncatula [Wang 2023]
- chondroitin 4-sulfate + H2O -> N-acetylgalactosamine + ?; Helicella ericetorum [Calvo 1978]
- chondroitinsulfate C + H2O -> ?; Dictyostelium discoideum [Dimond 1974]
- colloidal chitin + H2O -> N,N'-diacetylchitobiose + ? (exo-type chitinase); Aeromonas sp., Aeromonas sp. DYU-Too7 [Lien 2007]
- colloidal chitin + H2O -> N-acetyl-beta-D-glucosamine + ?; Bacillus subtilis, Bacillus subtilis 168 [Jiang 2019]
- complex of GM2 activator protein and GM2 ganglioside + H2O -> ?; Homo sapiens [Sharma 2003]
- crab shell a-chitin + H2O -> N-acetyl-beta-D-glucosamine; Streptomyces alfalfae, Streptomyces alfalfae ACCC40021 [Lv 2019]
- cyclohexyl beta-N-acetylglucosaminide + H2O -> cyclohexanol + beta-N-acetyl-D-glucosamine; Canavalia ensiformis [Li 1970]
- dansyl-Asn(GlcNAc)2 + H2O -> ?; Streptomyces sp. [Trimble 1982]
- dansyl-Asn(GlcNAc)2Man + H2O -> dansyl-AsnGlcNAc + ?; Streptomyces sp. [Trimble 1982]
- dansyl-Asn(GlcNAc)2Man2 + H2O -> ?; Streptomyces sp. [Trimble 1982]
- defucosyl Gi-x glycopeptide + H2O -> N-acetylglucosamine + ? (poor substrate); Styela plicata [Shigeta 1982]
- di-N-acetyl-beta-D-chitobiose + H2O -> N-acetylglucosamine; Thermotoga neapolitana, Thermotoga maritima MSB8, Thermotoga neapolitana KCCM 41025 [Choi 2009]
- di-N-acetylchitobiose + 1,2-butanediol -> ? (transglycosylation); Serratia marcescens, Serratia marcescens Ys-1 [Kurakake 2003]
- di-N-acetylchitobiose + 1,2-ethanediol -> ? (transglycosylation); Serratia marcescens, Serratia marcescens Ys-1 [Kurakake 2003]
- di-N-acetylchitobiose + 1,2-propanediol -> ? (transglycosylation); Serratia marcescens, Serratia marcescens Ys-1 [Kurakake 2003]
- di-N-acetylchitobiose + 1,3-propanediol -> ? (transglycosylation); Serratia marcescens, Serratia marcescens Ys-1 [Kurakake 2003]
- di-N-acetylchitobiose + 1,4-butanediol -> ? (transglycosylation); Serratia marcescens [Kurakake 2003]
- di-N-acetylchitobiose + 1,5-pentanediol -> ? (transglycosylation); Serratia marcescens [Kurakake 2003]
- di-N-acetylchitobiose + 1,6-hexanediol -> ? (transglycosylation); Serratia marcescens [Kurakake 2003]
- di-N-acetylchitobiose + 1-butanol -> ? (transglycosylation. The N-acetylglucosamine residue is transferred to the hydroxyl group at C1 of monoalcohols); Serratia marcescens [Kurakake 2003]
- di-N-acetylchitobiose + 1-propanol -> ? (transglycosylation. The N-acetylglucosamine residue is transferred to the hydroxyl group at C1 of monoalcohols); Serratia marcescens [Kurakake 2003]
- di-N-acetylchitobiose + 2-butanol -> ? (transglycosylation. The N-acetylglucosamine residue is transferred to the hydroxyl group at C1 of monoalcohols); Serratia marcescens [Kurakake 2003]
- di-N-acetylchitobiose + 2-methyl-1-propanol -> ? (transglycosylation. The N-acetylglucosamine residue is transferred to the hydroxyl group at C1 of monoalcohols); Serratia marcescens [Kurakake 2003]
- di-N-acetylchitobiose + 2-methyl-2-propanol -> ? (transglycosylation. The N-acetylglucosamine residue is transferred to the hydroxyl group at C1 of monoalcohols); Serratia marcescens [Kurakake 2003]
- di-N-acetylchitobiose + 2-propanol -> ? (transglycosylation. The N-acetylglucosamine residue is transferred to the hydroxyl group at C1 of monoalcohols); Serratia marcescens [Kurakake 2003]
- di-N-acetylchitobiose + arabitol -> ? (weak transglycosylation); Serratia marcescens [Kurakake 2003]
- di-N-acetylchitobiose + dulcitol -> ? (weak transglycosylation); Serratia marcescens [Kurakake 2003]
- di-N-acetylchitobiose + ethanol -> ? (transglycosylation. The N-acetylglucosamine residue is transferred to the hydroxyl group at C1 of monoalcohols); Serratia marcescens [Kurakake 2003]
- di-N-acetylchitobiose + H2O -> ?; Serratia marcescens [Kurakake 2003]
- di-N-acetylchitobiose + lactitol -> ? (weak transglycosylation); Serratia marcescens [Kurakake 2003]
- di-N-acetylchitobiose + mannitol -> ? (weak transglycosylation); Serratia marcescens [Kurakake 2003]
- di-N-acetylchitobiose + methanol -> methyl N-acetylglucosaminide + tri-N-acetylchitotriose + ? (transglycosylation); Serratia marcescens [Kurakake 2003]
- di-N-acetylchitobiose + myoinositol -> ? (weak transglycosylation); Serratia marcescens [Kurakake 2003]
- di-N-acetylchitobiose + palatinitol -> ? (weak transglycosylation); Serratia marcescens [Kurakake 2003]
- di-N-acetylchitobiose + sorbitol -> ? (weak transglycosylation); Serratia marcescens [Kurakake 2003]
- di-N-acetylchitobiose + xylitol -> ? (weak transglycosylation); Serratia marcescens [Kurakake 2003]
- ethyl-beta-N-acetyl-glucosaminide + H2O -> ethanol + beta-N-acetyl-glucosamine; Canavalia ensiformis [Li 1970]
- GlcNAc-beta-(1->4)-GlcNAc-beta-(1->4)-GlcNAc-beta-(1->4)-GlcNAc + H2O -> GlcNAc + ?; Saccharolobus solfataricus [Ferrara 2014]
- GlcNAc-beta-(1->4)-GlcNAc-beta-(1->4)-GlcNAc-beta-(1->4)-GlcNAc-beta-(1->4)-GlcNAc + H2O -> GlcNAc + ?; Saccharolobus solfataricus [Ferrara 2014]
- GlcNAC-beta-(1->4)-GlcNAC-beta-(1->4)-GlcNAC-beta-(1->4)-GlcNAc-ol + H2O -> ?; Streptomyces sp. [Trimble 1982]
- GlcNAcbeta(1-2)Manalpha(1-6)[GlcNAcbeta(1-2)Manalpha(1-3)]Manbeta(1-4)GlcNAcbeta(1-4)GlcNAc-2-pyridylaminoside + H2O -> GlcNAcbeta(1-2)Manalpha(1-6)[Manalpha(1-3)]Manbeta(1-4)GlcNAcbeta(1-4)GlcNAc-2-pyridylaminoside + N-acetyl-beta-D-glucosamine; Spodoptera frugiperda [Tomiya 2006]
- GlcNAcbeta(1-2)Manalpha(1-6)[GlcNAcbeta(1-2)Manalpha(1-3)]Manbeta(1-4)GlcNAcbeta(1-4)GlcNAc-2-pyridylaminoside + H2O -> Manalpha(1-6)[GlcNAcbeta(1-2)Manalpha(1-3)]Manbeta(1-4)GlcNAcbeta(1-4)GlcNAc-2-pyridylaminoside + GlcNAcbeta(1-2)Manalpha(1-6)[Manalpha(1-3)]Manbeta(1-4)GlcNAcbeta(1-4)GlcNAc-2-pyridylaminoside + N-acetyl-beta-D-glucosamine; Spodoptera frugiperda [Tomiya 2006]
- GlcNAcbeta(1-2)Manalpha(1-6)[Manalpha(1-3)]Manbeta(1-4)GlcNAcbeta(1-4)GlcNAc-2-pyridylaminoside + H2O -> Manalpha(1-6)[Manalpha(1-3)]Manbeta(1-4)GlcNAcbeta(1-4)GlcNAc-2-pyridylaminoside; Spodoptera frugiperda [Tomiya 2006]
- GlcNAcbeta(1-4)GlcNAc + H2O -> ?; Ostrinia furnacalis [Yang 2008]
- GlcNAcbeta(1-4)GlcNAcbeta(1-4)GlcNAc + H2O -> ?; Ostrinia furnacalis [Yang 2008]
- GlcNAcbeta(1-4)GlcNAcbeta(1-4)GlcNAc-2-pyridylaminoside + H2O -> ?; Spodoptera frugiperda [Tomiya 2006]
- GlcNAcbeta(1-4)GlcNAcbeta(1-4)GlcNAcbeta(1-4)GlcNAc + H2O -> ?; Ostrinia furnacalis [Yang 2008]
- GlcNAcbeta(1-4)GlcNAcbeta(1-4)GlcNAcbeta(1-4)GlcNAcbeta(1-4)GlcNAc + H2O -> ?; Ostrinia furnacalis [Yang 2008]
- GlcNAcbeta(1-4)GlcNAcbeta(1-4)GlcNAcbeta(1-4)GlcNAcbeta(1-4)GlcNAcbeta(1-4)GlcNAc + H2O -> ?; Ostrinia furnacalis [Yang 2008]
- globoside + H2O -> ? (from human kidney); Canavalia ensiformis [Li 1970]
- globoside + H2O -> ? (neutral N-acetylgalactosaminidase); Rattus norvegicus [Izumi 1983]
- globoside I + H2O -> trihexaosylceramide + GalNAc; Halocynthia roretzi [Uda 1983]
- globotetraosylceramide + H2O -> globotriaosylceramide + GalNAc; Homo sapiens [Kinoshita 1988]
- Gly-L-Glu-N-[beta-D-GlcNAc-(1->2)-alpha-D-Man-(1->3)-[beta-D-GlcNAc-(1->2)-alpha-D-Man-(1->6)]-beta-D-Man-(1->4)-beta-D-GlcNAc-(1->4)-beta-D-GlcNAc]-L-Asn-L-Arg + H2O -> N-acetyl-beta-D-glucosamine + ? (efficient substrate for isoforms Am2301 and Am2446); Akkermansia muciniphila, Akkermansia muciniphila DSM 22959 [Wang 2018]
- Gly-L-Glu-N-[beta-D-GlcNAc-(1->4)-beta-D-GlcNAc]-L-Asn-L-Arg + H2O -> N-acetyl-beta-D-glucosamine + ? (isoform Am2301 shows moderate hydrolytic activity); Akkermansia muciniphila [Wang 2018]
- glycopeptide + H2O -> N-acetyl-D-glucosamine (glycopeptide obtained by modification of fetuin); Mucor fragilis, Penicillium oxalicum [Yamamoto 1986, Yamamoto 1985]
- glycopeptide + H2O -> N-acetyl-D-glucosamine (low molecular weight form EII); Mucor fragilis [Yamamoto 1986]
- glycopeptide dimer + H2O -> N-acetylglucosamine + ?; Escherichia coli [Yem 1976]
- glycopeptide monomer + H2O -> N-acetylglucosamine + ?; Escherichia coli [Yem 1976]
- glycopeptides derived from asialo ovalbumin + H2O -> ? (hydrolyzes terminal and nonreducing residues, no hydrolysis of the intact glycoprotein); Bos taurus [Sarber 1978]
- glycopeptides derived from asialo ovomucoid + H2O -> ? (hydrolyzes terminal and nonreducing residues, no hydrolysis of the intact glycoprotein); Bos taurus [Sarber 1978]
- GM2 ganglioside + H2O -> ?; Homo sapiens [Sharma 2003]
- GM2 ganglioside + H2O -> GM3 ganglioside + N-acetyl-beta-D-galactosamine; Mugil cephalus, Halocynthia roretzi, Homo sapiens [DeGaspari 1988, Uda 1983, Church 1992]
- GM2 ganglioside + H2O -> GM3 ganglioside + N-acetyl-beta-D-galactosamine (neutral N-acetylgalactosaminidase); Rattus norvegicus [Izumi 1983]
- GM2 ganglioside + H2O => GM3 ganglioside + N-acetyl-beta-D-galactosamine; Homo sapiens [Lemieux 2006]
- hexa-N-acetylchitohexaose + H2O -> ?; Trichoderma harzianum [Koga 1991]
- hyaluronic acid + H2O -> N-acetylglucosamine + ?; Helicella ericetorum, Helicella ericetorum Muller, Dictyostelium discoideum, Dictyostelium discoideum A3 [Calvo 1978, Dimond 1974]
- kappa-casein glycopeptide + H2O -> ?; Bos taurus [Khar 1977]
- lacto-N-triose + H2O -> ?; Rattus norvegicus, Bos taurus [Frohwein 1967]
- large fragment of hyaluronic acid + H2O -> N-acetylglucosamine + ? (prepared by hyaluronidase treatment); Styela plicata [Shigeta 1982]
- Manalpha(1-6)[GlcNAcbeta(1-2)Manalpha(1-3)]Manbeta(1-4)GlcNAcbeta(1-4)GlcNAc-2-pyridylaminoside + H2O -> Manalpha(1-6)[Manalpha(1-3)]Manbeta(1-4)GlcNAcbeta(1-4)GlcNAc-2-pyridylaminoside; Spodoptera frugiperda [Tomiya 2006]
- Manalpha(1-6)[Manalpha(1-3)]Manalpha(1-6)[GlcNAcbeta(1-2)Manalpha(1-3)]Manbeta(1-4)GlcNAcbeta(1-4)GlcNAc-2-pyridylaminoside + H2O -> Manalpha(1-6)[Manalpha(1-3)]Manalpha(1-6)[Manalpha(1-3)]Manbeta(1-4)GlcNAcbeta(1-4)GlcNAc-2-pyridylaminoside; Spodoptera frugiperda [Tomiya 2006]
- methyl-beta-N-acetyl-glucosaminide + H2O -> methanol + beta-N-acetyl-glucosamine; Bos taurus, Canavalia ensiformis [Sarber 1978, Li 1970]
- methylumbelliferyl-(GlcNAc)3 + H2O -> ? (higher activity against 4-methylumbelliferyl-N,N'-diacetylchitobiose than 4-methylumbelliferyl-N,N',N''-triacetylchitotriose); Bombyx mori nucleopolyhedrovirus [Daimon 2006]
- murein + H2O -> ? (bacterial cell wall murein, activity against this substrate at pH 3.5 and not 5.0); Dictyostelium discoideum, Dictyostelium discoideum A3 [Dimond 1974]
- murein-lipoprotein complex + H2O -> N-acetylglucosamine + ?; Escherichia coli [Yem 1976]
- N,N',N'',N''',N'''',N'''''-hexaacetylchitohexaose + H2O -> ?; Triticum aestivum, Vibrio furnissii, Geobacillus stearothermophilus, Geobacillus stearothermophilus CH-4, Penaeus japonicus, Bombyx mori [Barber 1989, Keyhani 1996, Sakai 1994, Koga 1996, Koga 1987, Koga 1986]
- N,N',N'',N''',N'''',N'''''-hexaacetylchitohexaose + H2O -> N-acetyl-beta-D-glucosamine + N,N',N'',N''',N''''pentaacetylchitopentaose + N,N',N'',N'''-tetraacetylchitotetraose; Bacillus sp. CH11 [Kurakake 2018]
- N,N',N'',N''',N''''-pentaacetylchitopentaose + H2O -> ?; Triticum aestivum, Vibrio furnissii, Geobacillus stearothermophilus, Geobacillus stearothermophilus CH-4, Penaeus japonicus, Bombyx mori [Barber 1989, Keyhani 1996, Sakai 1994, Koga 1996, Koga 1987, Koga 1986]
- N,N',N'',N''',N''''-pentaacetylchitopentaose + H2O -> N-acetyl-beta-D-glucosamine + N,N',N'',N'''-tetraacetylchitotetraose + N,N',N''-triacetylchitotriose; Bacillus sp. CH11 [Kurakake 2018]
- N,N',N'',N''',N''''-pentaacetylchitopentaose + H2O -> N-acetyl-D-glucosamine + ?; Zea mays [Oikawa 2003]
- N,N',N'',N'''-tetraacetylchitotetraose + 3 H2O -> 4 N-acetyl-D-glucosamine; Tremella fuciformis, Trametes cinnabarina, Trichoderma harzianum, Brassica oleracea, Bacillus sp. (in: Bacteria) [Sone 1978, Ohtakara 1981, Koga 1991, Chang 1998, Berkeley 1973]
- N,N',N'',N'''-tetraacetylchitotetraose + H2O -> 2 N,N-diacetylchitobiose; Triticum aestivum, Vibrio furnissii, Geobacillus stearothermophilus, Penaeus japonicus, Bombyx mori, Streptomyces sp. [Barber 1989, Keyhani 1996, Sakai 1994, Koga 1996, Koga 1987, Koga 1986, Trimble 1982]
- N,N',N'',N'''-tetraacetylchitotetraose + H2O -> N-acetyl-beta-D-glucosamine + N,N',N''-triacetylchitotriose + N,N'-diacetylchitobiose; Bacillus sp. CH11 [Kurakake 2018]
- N,N',N'',N'''-tetraacetylchitotetraose + H2O -> N-acetyl-D-glucosamine + ?; Zea mays [Oikawa 2003]
- N,N',N'',N'''-tetraacetylchitotetraose + H2O -> N-acetyl-D-glucosamine + N,N',N''-triacetylchitotriose; Bacillus sp. (in: Bacteria) [Berkeley 1973]
- N,N',N''-triacetylchitotriose + H2O -> ?; Trichinella spiralis [Bruce 2006]
- N,N',N''-triacetylchitotriose + H2O -> N-acetyl-beta-D-glucosamine + N,N'-diacetylchitobiose; Bacillus sp. CH11 [Kurakake 2018]
- N,N',N''-triacetylchitotriose + H2O -> N-acetyl-D-glucosamine + N,N'-diacetylchiotobiose; Bacillus sp. (in: Bacteria), Zea mays [Berkeley 1973, Oikawa 2003]
- N,N',N''-triacetylchitotriose + H2O -> N-acetyl-D-glucosamine + N,N'-diacetylchitobiose; Triticum aestivum, Vibrio furnissii, Geobacillus stearothermophilus, Penaeus japonicus, Bombyx mori, Streptomyces sp. [Barber 1989, Keyhani 1996, Sakai 1994, Koga 1996, Koga 1987, Koga 1986, Trimble 1982]
- N,N'-diacetylchitobiose + 1,3-propanediol -> ?; Bacillus sp. CH11 [Kurakake 2018]
- N,N'-diacetylchitobiose + 1,4-butanediol -> ?; Bacillus sp. CH11 [Kurakake 2018]
- N,N'-diacetylchitobiose + 1,5-pentanediol -> ?; Bacillus sp. CH11 [Kurakake 2018]
- N,N'-diacetylchitobiose + beta-lactose -> lacto-N-triose II + N-acetyl-beta-D-glucosamine (transglycosylation); uncultured Bacteroidetes bacterium, uncultured Actinomycetales bacterium [Jamek 2018]
- N,N'-diacetylchitobiose + erythritol -> ?; Bacillus sp. CH11 [Kurakake 2018]
- N,N'-diacetylchitobiose + ethanol -> ?; Bacillus sp. CH11 [Kurakake 2018]
- N,N'-diacetylchitobiose + ethylene glycol -> ?; Bacillus sp. CH11 [Kurakake 2018]
- N,N'-diacetylchitobiose + glycerin -> ?; Bacillus sp. CH11 [Kurakake 2018]
- N,N'-diacetylchitobiose + H2O -> ?; Trichinella spiralis [Bruce 2006]
- N,N'-diacetylchitobiose + H2O -> deacetylated chitooligosaccharides + acetate; Triticum aestivum, Vibrio furnissii, Geobacillus stearothermophilus, Penaeus japonicus, Bombyx mori, Streptomyces sp., Zea mays [Barber 1989, Keyhani 1996, Sakai 1994, Koga 1996, Koga 1987, Koga 1986, Trimble 1982, Oikawa 2003]
- N,N'-diacetylchitobiose + H2O -> N-acetyl-beta-D-glucosamine; Bacillus subtilis, Bacillus subtilis 168, Bacillus sp. CH11 [Jiang 2019, Kurakake 2018]
- N,N'-diacetylchitobiose + H2O -> N-acetyl-D-glucosamine; Tremella fuciformis, Trametes cinnabarina, Cupiennius salei, Penicillium oxalicum, Bos taurus, Canavalia ensiformis, Trichoderma harzianum, Sus scrofa, Brassica oleracea, Phycomyces blakesleeanus, Phycomyces blakesleeanus NRRL1555(-), Bombyx mori, Bacillus sp. (in: Bacteria), Sclerotinia fructigena [Sone 1978, Ohtakara 1988, Mommsen 1980, Yamamoto 1985, Ohtakara 1981, Sarber 1978, Li 1970, Koga 1991, Garcia-Alonso 1990, Chang 1998, Cohen 1986, Kimura 1976, Berkeley 1973, Reyes 1973]
- N,N'-diacetylchitobiose + H2O -> N-acetyl-D-glucosamine (low molecular weight form EII); Mucor fragilis [Yamamoto 1986]
- N,N'-diacetylchitobiose + L-fucose -> ?; Bacillus sp. CH11 [Kurakake 2018]
- N,N'-diacetylchitobiose + methanol -> ?; Bacillus sp. CH11 [Kurakake 2018]
- N,N'-diacetylchitobiose + xylitol -> 1-O-beta-D-N-acetylglucosaminyl xylitol; Bacillus sp. CH11 [Kurakake 2018]
- N-acetyl-beta-D-galactosaminide + H2O -> ?; Talaromyces flavus, Talaromyces flavus CCF2686 [Kulik 2015]
- N-acetyl-beta-D-glucosaminide-1,4-muramic acid + H2O -> ?; Rattus norvegicus, Bos taurus [Frohwein 1967]
- N-acetyl-galactosaminide-hexasaccharide + H2O -> ?; Homo sapiens [Dawson 1973]
- N-acetylchitobiose + H2O -> N-acetyl-beta-D-glucosamine; Streptomyces alfalfae, Streptomyces alfalfae ACCC40021 [Lv 2019]
- N-acetylchitohexaose + H2O -> N-acetyl-beta-D-glucosamine + N-acetylchitobiose + N-acetylchitotriose + N-acetylchitotetraose + N-acetylchitopentaose; Streptomyces alfalfae, Streptomyces alfalfae ACCC40021 [Lv 2019]
- N-acetylchitopentaose + H2O -> N-acetyl-beta-D-glucosamine + N-acetylchitobiose + N-acetylchitotriose + N-acetylchitotetraose; Streptomyces alfalfae [Lv 2019]
- N-acetylchitotetraose + H2O -> N-acetyl-beta-D-glucosamine + N-acetylchitobiose + N-acetylchitotriose; Streptomyces alfalfae [Lv 2019]
- N-acetylchitotriose + H2O -> N-acetyl-beta-D-glucosamine + N-acetylchitobiose; Streptomyces alfalfae [Lv 2019]
- N-acetylglucosaminyl-beta-1,2-Man + H2O -> N-acetyl-beta-D-glucosamine + D-mannose; Streptococcus pneumoniae [Jiang 2011]
- N-acetyllactosamine + H2O -> ?; Geobacillus stearothermophilus [Sakai 1994]
- O-2-acetamido-2-deoxy-beta-D-glucopyranosyl-(1-4)-2-acetamido-3-O-(D-carboxyethyl)-2-deoxy-D-glucose + H2O -> ? (bacterial cell wall disaccharide from Micrococcus lysodeikticus); Bacillus sp. (in: Bacteria) [Berkeley 1973]
- o-nitrophenyl-beta-D-glucoside + H2O -> 2-nitrophenol + beta-D-glucose (at 4.2% of the rate observed with p-nitrophenyl-beta-2-acetamido-2-deoxy-D-glucopyranoside); Prunus serotina [Poulton 1985]
- ovalbumin + H2O -> N-acetylglucosamine + ?; Helicella ericetorum, Helicella ericetorum Muller, Canavalia ensiformis, Turbatrix aceti [Calvo 1978, Li 1970, Bedi 1984]
- ovalbumin glycopeptides + H2O -> ?; Canavalia ensiformis, Bos taurus [Li 1970, Khar 1977]
- ovalbumin glycopeptides + H2O -> ? (ovalbumin glycopeptide AC-A with the sugar composition: Gal,GlcNAc5,Man5,Asn); Octopus vulgaris [Ceccarini 1983]
- ovomucoid + H2O -> N-acetylglucosamine + ?; Helicella ericetorum, Canavalia ensiformis [Calvo 1978, Li 1970]
- ovomucoid glycopeptide + H2O -> ?; Bos taurus [Khar 1977]

References:
[Sone 1978] Sone, Y.; Misaki, A. Purification and characterization of beta-D-mannosidase and beta-N-acetyl-D-hexosaminidase of Tremella fuciformis (1978), J. Biochem., 83, 1135-1144.
[Izumi 1983] Izumi, T.; Suzuki, K. Neutral beta-N-acetylhexosaminidases of rat brain. Purification and enzymatic and immunological characterization (1983), J. Biol. Chem., 258, 6991-6999.
[Frohwein 1967] Frohwein, Y.Z.; Gatt, S. Isolation of beta-N-acetylhexosaminidase, beta-N-acetylglucosaminidase, and beta-N-acetylgalactosaminidase from calf brain (1967), Biochemistry, 6, 2775-2782.
[Ohtakara 1988] Ohtakara, A. Chitinase and beta-N-acetylhexosaminidase from Pycnoporus cinnabarinus (1988), Methods Enzymol., 161, 462-470.
[Mommsen 1980] Mommsen, T.P. Chitinase and beta-N-acetylglucosaminidase from the digestive fluid of the spider, Cupiennius salei (1980), Biochim. Biophys. Acta, 612, 361-372.
[Barber 1989] Barber, M.S.; Ride, J.P. Purification and properties of a wheat leaf N-acetyl-beta-D-hexosaminidase (1989), Plant Sci., 60, 163-172.
[Kinoshita 1988] Kinoshita, K.; Taniguchi, N.; Makita, A.; Narita, M.; Oikawa, K. Purification and characterization of beta-N-acetylhexosaminidase I from human placenta (1988), J. Biochem., 104, 827-831.
[DeGaspari 1988] DeGaspari, R.; Li, S.C.; Li, Y.T. A GM2-specific beta-hexosaminidase from the roe of striped mullet (Mugil cephalus) (1988), J. Biol. Chem., 263, 1325-1328.
[Yamamoto 1986] Yamamoto, K.; Tsuji, Y.; Matsushita, S.; Kumagai, H.; Tochikura, T. Purification and properties of beta-N-acetylhexosaminidase from Mucor fragilis grown in bovine blood (1986), Appl. Environ. Microbiol., 51, 1019-1023.
[Poulton 1985] Poulton, J.E.; Thomas, M.A.; Ottwell, K.K.; McCormick, S.J. Partial purification and characterization of a beta-N-acetylhexosaminidase from black cherry (Prunus serotina Ehrh.) seeds (1985), Plant Sci., 42, 107-114.
[Yamamoto 1985] Yamamoto, K.; Lee, K.M.; Kumagai, H.; Tochikura, T. Purification and characterization of beta-N-acetylhexosaminidase from Penicillium oxalicum (1985), Agric. Biol. Chem., 49, 611-619.
[Uda 1983] Uda, Y.; Itoh, T. Purification and characterization of beta-N-acetylhexosaminidase from the ascidian, Halocynthia roretzi (1983), J. Biochem., 93, 847-855.
[Shigeta 1982] Shigeta, S.; Matsuda, A.; Oka, S. Purification and characterization of a beta-N-acetylhexosaminidase of sea-squirt (1982), J. Biochem., 92, 163-172.
[Ohtakara 1981] Ohtakara, A.; Yoshida, M.; Murakami, M.; Izumi, T. Purification and characterization of beta-N-acetylhexosaminidase from Pycnoporus cinnabarinus (1981), Agric. Biol. Chem., 45, 239-247.
[Calvo 1978] Calvo, P.; Reglero, A.; Cabezas, J.A. Purification and properties of beta-N-acetylhexosaminidase from the mollusc Helicella ericetorum Muller (1978), Biochem. J., 175, 743-750.
[Sarber 1978] Sarber, R.L.; Distler, J.J.; Jourdian, G.W. beta-N-Acetylhexosaminidase from bovine testes (1978), Methods Enzymol., 50, 520-523.
[Dawson 1973] Dawson, G.; Propper, R.L.; Dorfman, A. Partial purification of beta-N-acetylhexosaminidase A by affinity chromatography (1973), Biochem. Biophys. Res. Commun., 54, 1102-1110.
[Li 1970] Li, S.C.; Li, Y.T. Studies on the glycosidases of jack bean meal, III. Crystallisation and properties of beta-N-acetylhexosaminidase (1970), J. Biol. Chem., 245, 5153-5160.
[Koga 1991] Koga, K.; Iwamoto, Y.; Sakamoto, H.; Hatano, K.; Sano, M.; Kato, I. Purification and characterization of beta-N-acetylhexosaminidase from Trichoderma harzianum (1991), Agric. Biol. Chem., 55, 2817-2823.
[Keyhani 1996] Keyhani, N.O.; Roseman, S. The chitin catabolic cascade in the marine bacterium Vibrio furnissii: Molecular cloning, isolation, and characterization of a periplasmic beta-N-acetylhexosaminidase (1996), J. Biol. Chem., 271, 33425-33432.
[Garcia-Alonso 1990] Garcia-Alonso, J.; Reglero, A.; Cabezas, J.A. Purification and properties of beta-N-acetylhexosaminidase A from pig brain (1990), Int. J. Biochem., 22, 645-651.
[Chang 1998] Chang, C.T.; Young, F.P.; Chang, M.H.; Sung, H.Y. Purification and properties of beta-N-acetylhexosaminidase from cabbage (1998), Biochem. Mol. Biol. Int., 45, 371-380.
[Church 1992] Church, W.B.; Swenson, L.; James, M.N.G. Crystallization of human beta-N-acetylhexosaminidase B (1992), J. Mol. Biol., 227, 577-580.
[Sakai 1994] Sakai, K.; Narihara, M.; Kasama, Y.; Wakayama, M.; Moriguchi, M. Purification and characterization of thermostable beta-N-acetylhexosaminidase of Bacillus stearothermophilus CH-4 isolated from chitin-containing compost (1994), Appl. Environ. Microbiol., 60, 2911-2915.
[Koga 1996] Koga, D.; Hoshika, H.; Matsushita, M.; Tanaka, A.; Ide, A.; Kono, M. Purification and characterization of beta-N-acetylhexosaminidase from the liver of a prawn, Penaeus japonicus (1996), Biosci. Biotechnol. Biochem., 60, 194-199.
[Koga 1987] Koga, D.; Shimazaki, C.; Yamamoto, K.; Inoue, K.; Kimura, S.; Ide, A. beta-N-Acetyl-D-glucosaminidases from integument of the silkworm, Bombyx mori: Comparative biochemistry with the pupal alimentary canal enzyme (1987), Agric. Biol. Chem., 51, 1679-1681.
[Koga 1986] Koga, D.; Nakashima, M.; Matsukara, T.; Kimura, S.; Ide, A. Purification and properties of beta-N-acetyl-D-glucosaminidase from alimentary canal of the silkworm, Bombyx mori (1986), Agric. Biol. Chem., 50, 2357-2368.
[Cohen 1986] Cohen, R.J. beta-N-Acetylglucosaminidase from Phycomyces blakesleeanus (1986), Plant Sci., 43, 93-101.
[Bedi 1984] Bedi, G.S.; Shah, R.H.; Bahl, O.P. Studies on Turbatrix aceti beta-N-acetylglucosaminidase. 1.Purification and physicochemical characterization (1984), Arch. Biochem. Biophys., 233, 237-250.
[Ceccarini 1983] Ceccarini, C.; D'Aniello, A.; Cacace, M.G.; Atkinson, P.H. Purification and characterization of a beta-N-acetylglucosaminidase from Octopus vulgaris. Determination of specificity by using 360-MHz 1H-NMR spectroscopy (1983), Eur. J. Biochem., 132, 469-476.
[Khar 1977] Khar, A.; Anand, S.R. Studies on the glycosidases of semen. Purification and properties of beta-N-acetylglucosaminidase from bull sperm (1977), Biochim. Biophys. Acta, 483, 141-151.
[Kimura 1976] Kimura, S. Insect haemolymph exo-beta-N-acetylglucosaminidase from Bombyx mori (1976), Biochim. Biophys. Acta, 446, 399-406.
[Yem 1976] Yem, D.W.; Wu, H.C. Purification and properties of beta-N-acetylglucosaminidase from Escherichia coli (1976), J. Bacteriol., 125, 324-331.
[Dimond 1974] Dimond, R.L.; Loomis, W.F. Vegetative isozyme of N-acetylglucosaminidase in Dictyostelium discoideum (1974), J. Biol. Chem., 249, 5628-5632.
[Berkeley 1973] Berkeley, R.C.W.; Brewer, S.J.; Ortiz, J.M.; Gillespie, J.B. An exo-beta-N-acetylglucosaminidase from Bacillus subtilis B. Characterization (1973), Biochim. Biophys. Acta, 309, 157-168.
[Reyes 1973] Reyes, F.; Byrde, R.J. Partial purification and properties of a beta-N-acetylglucosaminidase from the fungus Sclerotina fructigena (1973), Biochem. J., 131, 381-388.
[Trimble 1982] Trimble, R.B.; Tarentino, A.L.; Evans Aumick, G.; Maley, F. endo-beta-N-Acetylglucosaminidase L from Streptomyces plicatus (1982), Methods Enzymol., 83, 603-610.
[Sharma 2003] Sharma, R.; Bukovac, S.; Callahan, J.; Mahuran, D. A single site in human beta-hexosaminidase A binds both 6-sulfate-groups on hexosamines and the sialic acid moiety of GM2 ganglioside (2003), Biochim. Biophys. Acta, 1637, 113-118.
[Kurakake 2003] Kurakake, M.; Goto, T.; Ashiki, K.; Suenaga, Y.; Komaki, T. Synthesis of new glycosides by transglycosylation of N-acetylhexosaminidase from Serratia marcescens YS-1 (2003), J. Agric. Food Chem., 51, 1701-1705.
[Oikawa 2003] Oikawa, A.; Itoh, E.; Ishihara, A.; Iwamura, H. Purification and characterization of beta-N-acetylhexosaminidase from maize seedlings (2003), J. Plant Physiol., 160, 991-999.
[Tomiya 2006] Tomiya, N.; Narang, S.; Park, J.; Abdul-Rahman, B.; Choi, O.; Singh, S.; Hiratake, J.; Sakata, S.; Betenbaugh, M.J.; Palter, K.B.; Lee, Y.C. Purification, characterization, and cloning of a spodoptera frugiperda SF9 beta-N-acetylhexosaminidase that hydrolyzes terminal N-acetylglucosamine on N-glycan core (2006), J. Biol. Chem., 281, 19545-19560.
[Lemieux 2006] Lemieux, M.J.; Mark, B.L.; Cherney, M.M.; Withers, S.G.; Mahuran, D.J.; James, M.N. Crystallographic Structure of Human beta-Hexosaminidase A: Interpretation of Tay-Sachs Mutations and Loss of G(M2) Ganglioside Hydrolysis (2006), J. Mol. Biol., 359, 913-929.
[Bruce 2006] Bruce, A.F.; Gounaris, K. Characterisation of a secreted N-acetyl-beta-hexosaminidase from Trichinella spiralis (2006), Mol. Biochem. Parasitol., 145, 84-93.
[Daimon 2006] Daimon, T.; Katsuma, S.; Kang, W.; Shimada, T. Comparative studies of Bombyx mori nucleopolyhedrovirus chitinase and its host ortholog, BmChi-h (2006), Biochem. Biophys. Res. Commun., 345, 825-833.
[Lien 2007] Lien, T.S.; Yu, S.T.; Wu, S.T.; Too, J.R. Induction and purification of a thermophilic chitinase produced by Aeromonas sp. DYU-Too7 using glucosamine (2007), Biotechnol. Bioprocess Eng., 12, 610-617.
[Zeng 2007] Zeng, X.; Sun, Y.; Ye, H.; Liu, J.; Uzawa, H. Synthesis of p-nitrophenyl sulfated disaccharides with beta-D-(6-sulfo)-GlcNAc units using beta-N-acetylhexosaminidase from Aspergillus oryzae in a transglycosylation reaction (2007), Biotechnol. Lett., 29, 1105-1110.
[Jacobson 2007] Jacobson, R.L.; Studentsky, L.; Schlein, Y. Glycolytic and chitinolytic activities of Phlebotomus papatasi (Diptera: Psychodidae) from diverse ecological habitats (2007), Folia Parasitol., 54, 301-309.
[Scaffidi 2007] Scaffidi, A.; Stubbs, K.A.; Dennis, R.J.; Taylor, E.J.; Davies, G.J.; Vocadlo, D.J.; Stick, R.V. A 1-acetamido derivative of 6-epi-valienamine: an inhibitor of a diverse group of beta-N-acetylglucosaminidases (2007), Org. Biomol. Chem., 5, 3013-3019.
[Strasser 2007] Strasser, R.; Bondili, J.S.; Schoberer, J.; Svoboda, B.; Liebminger, E.; Gloessl, J.; Altmann, F.; Steinkellner, H.; Mach, L. Enzymatic properties and subcellular localization of Arabidopsis beta-N-acetylhexosaminidases (2007), Plant Physiol., 145, 5-16.
[Souza 2008] Souza, D.S.; Grossi-de-Sa, M.F.; Silva, L.P.; Franco, O.L.; Gomes-Junior, J.E.; Oliveira, G.R.; Rocha, T.L.; Magalhaes, C.P.; Marra, B.M.; Grossi-de-Sa, M.; Romano, E.; de Sa, C.M.; Kombrink, E.; Jimenez, A.V.; Abreu, L.R. Identification of a novel beta-N-acetylhexosaminidase (Pcb-NAHA1) from marine Zoanthid Palythoa caribaeorum (Cnidaria, Anthozoa, Zoanthidea) (2008), Protein Expr. Purif., 58, 61-69.
[Lan 2008] Lan, X.; Zhang, X.; Kodaira, R.; Zhou, Z.; Shimosaka, M. Gene cloning, expression, and characterization of a second beta-N-acetylglucosaminidase from the chitinolytic bacterium Aeromonas hydrophila strain SUWA-9 (2008), Biosci. Biotechnol. Biochem., 72, 492-498.
[Yang 2008] Yang, Q.; Liu, T.; Liu, F.; Qu, M.; Qian, X. A novel beta-N-acetyl-D-hexosaminidase from the insect Ostrinia furnacalis (Guenee) (2008), FEBS J., 275, 5690-5702.
[Xie 2009a] Xie, J.; Chen, C.; Yan, Y.; Zhang, J.; Lin, J.; Wang, Q.; Zhou, H.; Chen, Q. Inactivation kinetics of beta-N-acetyl-D-glucosaminidase from green crab (Scylla serrata) in dioxane solution (2009), J. Biomol. Struct. Dyn., 26, 509-515.
[Choi 2009] Choi, K.H.; Seo, J.Y.; Park, K.M.; Park, C.S.; Cha, J. Characterization of glycosyl hydrolase family 3 beta-N-acetylglucosaminidases from Thermotoga maritima and Thermotoga neapolitana (2009), J. Biosci. Bioeng., 108, 455-459.
[Yang 2011] Yang, Y.; Liu, T.; Yang, Y.; Wu, Q.; Yang, Q.; Yu, B. Synthesis, evaluation, and mechanism of N,N,N-trimethyl-D-glucosamine-(1-4)-chitooligosaccharides as selective inhibitors of glycosyl hydrolase family 20 beta-N-acetyl-D-hexosaminidases (2011), ChemBioChem, 12, 457-467.
[Liu 2011] Liu, T.; Zhang, H.; Liu, F.; Wu, Q.; Shen, X.; Yang, Q. Structural determinants of an insect beta-N-Acetyl-D-hexosaminidase specialized as a chitinolytic enzyme (2011), J. Biol. Chem., 286, 4049-4058.
[Jiang 2011] Jiang, Y.L.; Yu, W.L.; Zhang, J.W.; Frolet, C.; Di Guilmi, A.M.; Zhou, C.Z.; Vernet, T.; Chen, Y. Structural basis for the substrate specificity of a novel {beta}-N-acetyl-hexosaminidase StrH from Streptococcus pneumoniae R6 (2011), J. Biol. Chem., 286, 43004-43012.
[Ferrara 2014] Ferrara, M.C.; Cobucci-Ponzano, B.; Carpentieri, A.; Henrissat, B.; Rossi, M.; Amoresano, A.; Moracci, M. The identification and molecular characterization of the first archaeal bifunctional exo-beta-glucosidase/N-acetyl-beta-glucosaminidase demonstrate that family GH116 is made of three functionally distinct subfamilies (2014), Biochim. Biophys. Acta, 1840, 367-377.
[Jiang 2019] Jiang, S.; Jiang, H.; Zhou, Y.; Jiang, S.; Zhang, G. High-level expression of beta-N-acetylglucosaminidase BsNagZ in Pichia pastoris to obtain GlcNAc (2019), Bioprocess Biosyst. Eng., 42, 611-619 .
[Kulik 2015] Kulik, N.; Slamova, K.; Ettrich, R.; Kren, V. Computational study of beta-N-acetylhexosaminidase from Talaromyces flavus, a glycosidase with high substrate flexibility (2015), BMC Bioinformatics, 16, 28 .
[Wang 2018] Wang, M.; Zhang, X.Y.; Guo, R.R.; Cai, Z.P.; Hu, X.C.; Chen, H.; Wei, S.; Voglmeir, J.; Liu, L. Cloning, purification and biochemical characterization of two beta-N-acetylhexosaminidases from the mucin-degrading gut bacterium Akkermansia muciniphila (2018), Carbohydr. Res., 457, 1-7 .
[Jamek 2018] Jamek, S.B.; Muschiol, J.; Holck, J.; Zeuner, B.; Busk, P.K.; Mikkelsen, J.D.; Meyer, A.S. Loop protein engineering for improved transglycosylation activity of a beta-N-acetylhexosaminidase (2018), ChemBioChem, 19, 1858-1865 .
[Wang 2019] Wang, M.; Zheng, F.; Wang, T.; Lyu, Y.M.; Alteen, M.G.; Cai, Z.P.; Cui, Z.L.; Liu, L.; Voglmeir, J. Characterization of Stackebrandtia nassauensis GH 20 beta-hexosaminidase, a versatile biocatalyst for chitobiose degradation (2019), Int. J. Mol. Sci., 20, 1243 .
[Lv 2019] Lv, C.; Gu, T.; Xu, K.; Gu, J.; Li, L.; Liu, X.; Zhang, A.; Gao, S.; Li, W.; Zhao, G. Biochemical characterization of a beta-N-acetylhexosaminidase from Streptomyces alfalfae and its application in the production of N-acetyl-D-glucosamine (2019), J. Biosci. Bioeng., 128, 135-141 .
[Kurakake 2018] Kurakake, M.; Amai, Y.; Konishi, M.; Ikehira, K. Characteristics of an beta-N-acetylhexosaminidase from Bacillus sp. CH11, including its transglycosylation activity (2018), J. Food Sci., 83, 1208-1214 .
[Wang 2023] Wang, Y.H.; Liu, W.; Cheng, J.; Li, R.J.; Wen, J.; Mysore, K.S.; Xie, Z.P.; Reinhardt, D.; Staehelin, C. An extracellular beta-N-acetylhexosaminidase of Medicago truncatula hydrolyzes chitooligosaccharides and is involved in arbuscular mycorrhizal symbiosis but not required for nodulation (2023), New Phytol., 239, 1954-1973.